MNXR167626: reaction in the MetaNetX namespace

Reaction: 1',3'-bis-[1-acyl-sn-glycero-3-phospho]-glycerol (MNXM1621) + an acyl-CoA (MNXM729257) = CoA (MNXM727276) + 1'-[1,2-diacyl-sn-glycero-3-phospho],3'-[1-acyl-sn-glycero-3-phospho]-glycerol (MNXM733508)
Not balanced or not checked.
Compounds:
- 1',3'-bis-[1-acyl-sn-glycero-3-phospho]-glycerol (MNXM1621; chebi:75137), C11H18O15P2*2, charge -2, SMILES [*]C(=O)OC[C@@H](O)COP(=O)([O-])OCC(O)COP(=O)([O-])OC[C@H](O)COC([*])=O
- an acyl-CoA (MNXM729257; chebi:58342), C22H31N7O17P3S*, charge -4, SMILES [*]C(=O)SCCNC(=O)CCNC(=O)[C@H](O)C(C)(C)COP(=O)([O-])OP(=O)([O-])OC[C@H]1O[C@@H](N2C=NC3=C2N=CN=C3N)[C@H](O)[C@@H]1OP(=O)([O-])[O-]
- CoA (MNXM727276; chebi:57287), C21H32N7O16P3S, charge -4, SMILES CC(C)(COP(=O)([O-])OP(=O)([O-])OC[C@H]1O[C@@H](N2C=NC3=C2N=CN=C3N)[C@H](O)[C@@H]1OP(=O)([O-])[O-])[C@@H](O)C(=O)NCCC(=O)NCCS
- 1'-[1,2-diacyl-sn-glycero-3-phospho],3'-[1-acyl-sn-glycero-3-phospho]-glycerol (MNXM733508; chebi:64743), C12H17O16P2*3, charge -2, SMILES [*]C(=O)OC[C@@H](O)COP(=O)([O-])OCC(O)COP(=O)([O-])OC[C@@H](COC([*])=O)OC([*])=O

The same reaction in each source database:
- Rhea 39431: 1',3'-bis-[1-acyl-sn-glycero-3-phospho]-glycerol + an acyl-CoA = 1'-[1,2-diacyl-sn-glycero-3-phospho],3'-[1-acyl-sn-glycero-3-phospho]-glycerol + CoA
